Interaction between gastric nerve system and gastric cancer
Advances in the study of the relationship between neurotransmitters and gastric cancer. You-Zhao Liu, et al. World J Gastroenterol. 2025 Nov 28;31(44). PMC12679002, F2

The interaction between gastric nerve system and gastric cancer. Neurotransmitters released from the fibers of the gastric nervous system modulate gastric cancer progression by engaging specific receptors that control proliferation, invasion, migration, angiogenesis, and immune responses. Tumor cell growth and motility are enhanced by norepinephrine/epinephrine through theβ2-AR pathway, which signals via PKA/STAT3. Acetylcholine, produced both by gastric carcinoma cells and enteric ganglia, triggers oncogenic Hippo and EGFR signaling in malignant cells via M3 receptor activation. Nicotine and structurally related compounds facilitate gastric tumor development through α5-nAChR-driven PI3K or ERK pathways, while also promoting angiogenesis and suppressing antitumor immune activity via α7-nAChR-mediated ROS/MAPK signaling. Furthermore, gastric ganglia release nerve growth factor (NGF) to support tumor expansion, whereas gastric cancer cells in turn secrete NGF to stimulate neurite extension, forming a self-perpetuating neuro-tumoral feedback circuit (by figdraw.com, Supplementary material). Ach: Acetylcholine; NGF: Nerve growth factor; NE: Norepinephrine; E: Epinephrine

Text mining of the figure suggests these Homo sapiens genes: NGF, STAT3, EGFR, MACC1, MMP7
